GDP-Mannose Biosynthesis in Acetobacter tropicalis
Subsystem of Ankrah2021 - Genome scale metabolic model of Drosophila gut microbe Acetobacter tropicalis (BioModels MODEL2002040004), a genome-scale metabolic model of Acetobacter tropicalis. It holds 2 reactions and 2 genes.

reaction | equation | compartment | EC | gene rule | PMID
MAN6PI: Mannose-6-phosphate isomerase | D-Mannose 6-phosphate ⇌ D-Fructose 6-phosphate | cytoplasm | 5.3.1.8 | AtDm6_0753 | -
PMANM: Phosphomannomutase | D-Mannose 6-phosphate ⇌ D-Mannose 1-phosphate | cytoplasm | 5.4.2.8 | AtDm6_1798 | -